Reaction: 2-oxoglutarate + L-threonyl group + O2 + chloride = CO2 + succinate + 4-Chloro-L-threonyl-[L-threonyl-carrier protein] + H2O
Not balanced or not checked.
Compounds:
- 2-oxoglutarate (MNXM1368744; chebi:16810), C5H4O5, charge -2, SMILES O=C([O-])CCC(=O)C(=O)[O-]
- L-threonyl group (MNXM59560; chebi:32823), C4H8NO2*, charge 0, SMILES [*]C(=O)[C@@H](N)[C@@H](C)O
- O2 (MNXM735438; chebi:15379), O2, charge 0, SMILES O=O
- chloride (MNXM735978; chebi:17996), Cl, charge -1, SMILES [Cl-]
- CO2 (MNXM13; chebi:16526), CO2, charge 0, SMILES O=C=O
- succinate (MNXM25; chebi:30031), C4H4O4, charge -2, SMILES O=C([O-])CCC(=O)[O-]
- 4-Chloro-L-threonyl-[L-threonyl-carrier protein] (MNXM743702; keggC:C21977), C4H7ClNO2*, charge 0, SMILES [*]C(=O)[C@@H](N)[C@H](O)CCl
- H2O (WATER; mnx:WATER), H2O, charge 0, SMILES [H]O[H]

The same reaction in each source database:
- KEGG: L-Threonyl-[L-threonyl-carrier protein] + 2-Oxoglutarate + Oxygen + Cl- <=> 4-Chloro-L-threonyl-[L-threonyl-carrier protein] + Succinate + CO2 + H2O

Names: L-threonyl-[L-threonyl-carrier protein],2-oxoglutarate:oxygen oxidoreductase (4-halogenating); L-threonyl-[L-threonyl-carrier protein] 4-chlorinase
EC numbers: 1.14.20.15 (L-threonyl-[L-threonyl-carrier protein] 4-chlorinase)
Source identifiers: KEGG R12176
MetaNetX MNXR163691
